Complex: FLT1-VEGFB167 complex
Species: Homo sapiens
Database: CORUM
Description: Both VEGF-B (VEGF-B186, VEGF-B167) splice isoforms selectively bind to VEGFR-1 but not to VEGFR-2 or VEGFR-3. Binding regulates plasminogen activator activity, suggesting a role for VEGF-B in the regulation of extracellular matrix degradation, cell adhesion, and migration. Excess of VEGFA blocks the binding of VEGF-B to FLT1, indicating that the interaction sites on the receptor are at least partially overlapping. VEGF-B167 is a splice variant of VEGFB.
Synonyms: FLT1-VEGF-B167 complex; VEGFR1-VEGF-B167 complex
Functions: angiogenesis; cell surface receptor protein tyrosine kinase signaling pathway; vascular endothelial growth factor signaling pathway; vascular endothelial growth factor receptor signaling pathway; regulation of extracellular matrix assembly
Drugs: The tyrosine kinase inhibitor axitinib (AG-013736) is a selective inhibitor of VEGFR-1 (FLT1), -2 (KDR) and -3 (FLT4). Binding of axitinib to the kinase domain of VEGF receptors stabilizes an inactive conformation of the kinase, thus inhibiting signal transduction by VEGF (PMID: 19876699). Pazopanib (GW786034) is a multitargeted tyrosine kinase inhibitor against VEGFR-1, -2, and -3, PDGFR-A, -B, and c-Kit. Pazopanib binds to the ATP pocket of the tyrosine kinase on the internal domain of the receptor, inhibiting activation and downstream VEGFR signaling (PMID: 23359171). Sunitinib (SU11248) is a multitargeted tyrosine kinase inhibitor of VEGFR-1, -2, -3, PDGFRs, KIT, FLT3, RET and CSF-1R. Sunitinib binds to the ATP pocket of the tyrosine kinase on the internal domain of the receptor, inhibiting activation and downstream VEGFR signaling (PMID: 23359171). Nintedanib (BIBF 1120) is a multitargeted tyrosine kinase inhibitor which simultaneously acts on three key receptor families involved in angiogenesis: VEGFR1-3, PDGFRA,-B and FGFR1-4. Nintedanib binds to the ATP pocket of the tyrosine kinase on the internal domain of the receptor, inhibiting activation and downstream VEGFR signaling (PMID: 18559524, 23359171). Aflibercept forms a homogenous 1:1 complex with multiple VEGFR1 and VEGFR2 ligands, including VEGF-A, -B, -C, -D and PlGF thereby blocking not only the amino acids necessary for VEGFR1/R2 binding but also occludes the heparin-binding site on VEGF165 (PMID: 38239196; 27234973).
Cell line: HEK293-T cells
Purification: anti bait coimmunoprecipitation
Reference: PMID 9751730

Subunits (2):
- FLT1 (fms related receptor tyrosine kinase 1): Vascular endothelial growth factor receptor 1
- VEGFB (vascular endothelial growth factor B): Vascular endothelial growth factor B
